Relations of Homo sapiens SLC26A3 in Comparative Toxicogenomics Database, through Pathway Commons
This database curates links between chemicals and genes. Its gene-to-gene pairs are inferred by rule, often only because both genes are linked to the same chemical, so the cited papers may not show a direct effect.

SLC26A3 has its expression controlled by CDX2 [PMID 18845559].
SLC26A3 has its state changed by CXCL8 [PMID 25435355, 28238931]; HSPA1A [PMID 25435355, 31730894].
SLC26A3 is affected by 17beta-estradiol [PMID 20106945, 21632981]; 17beta-hydroxy-5alpha-androstan-3-one [PMID 29581250]; 2,3,7,8-tetrachlorodibenzodioxine [PMID 20106945, 21632981, 21998131]; 5-aza-2'-deoxycytidine [PMID 18845559]; CGP 52608 [PMID 28238834]; O-methyleugenol [PMID 32234424]; aflatoxin B1 [PMID 20106945, 21632981, 30157460]; benzo[a]pyrene [PMID 25435355, 27901495, 32234424]; calcitriol [PMID 21592394]; capecitabine [PMID 36183961]; cyclosporin A [PMID 20106945, 21632981, 25562108, 27989131]; folic acid [PMID 21867686]; isotretinoin [PMID 20436886]; methotrexate [PMID 24449571]; morniflumate [PMID 12651923]; nickel atom [PMID 24768652, 25583101]; propanal [PMID 26079696]; quercetin [PMID 21632981]; sodium arsenite [PMID 29301061]; tenidap [PMID 12651923]; testosterone [PMID 21592394]; vanadyl sulfate [PMID 16330358]; zidovudine [PMID 24292225].
SLC26A3 is in a complex with RORA.